DENND4A (Homo sapiens): relations recorded in Comparative Toxicogenomics Database
Gene-to-gene relations here were derived automatically, often by joining two papers through a shared chemical. They need not mean that one gene acts on the other.

DENND4A has its expression controlled by NOG [PMID 27188386].
DENND4A is affected by (-)-epigallocatechin 3-gallate [PMID 22079256]; 2-palmitoylglycerol [PMID 37199045]; FR900359 [PMID 37730182]; Glyphosate [PMID 31874349]; N(alpha)-methyl-L-tryptophan [PMID 31054353]; S-(1,2-dichlorovinyl)-L-cysteine [PMID 35811015]; Vitamin E [PMID 19244175]; aristolochic acid A [PMID 33212167]; benzo[a]pyrene [PMID 21632981, 22300585]; bisphenol A [PMID 31601247]; bortezomib [PMID 20977926]; caffeine [PMID 35688186]; coumarin [PMID 35688186]; cyclosporin A [PMID 20106945, 25562108]; cylindrospermopsin [PMID 24921660]; cypermethrin [PMID 27704156]; dorsomorphin [PMID 27188386]; doxorubicin [PMID 29803840]; fulvestrant [PMID 31601247]; irinotecan [PMID 15956246]; leflunomide [PMID 28988120]; lipopolysaccharide [PMID 35811015]; methylmercury chloride [PMID 28001369]; nickel atom [PMID 24768652]; panobinostat [PMID 26272509, 27188386].
DENND4A is affected by paracetamol [PMID 21420995]; phenylmercury acetate [PMID 26272509, 27188386]; potassium chromate [PMID 22079256]; silicon dioxide [PMID 25351596, 25895662]; sunitinib [PMID 31533062]; testosterone [PMID 33359661]; trichostatin A [PMID 24935251]; valproic acid [PMID 23179753, 24383497, 24935251, 25979313, 26272509, 27188386 and 1 more].